Reaction catalysed:
- D-arginine + H2O = D-ornithine + urea
Rhea reactions: D-arginine + H2O = D-ornithine + urea (RHEA:12901)

This is EC 3.5.3.10, D-arginase.
Class: Hydrolases (EC 3.-.-.-) > Acting on carbon-nitrogen bonds, other than peptide bonds (EC 3.5.-.-) > In linear amidines (EC 3.5.3.-)
